ECH1 (enoyl CoA hydratase 1, peroxisomal)
Signalling relations curated in SPIKE. Organism: Homo sapiens.

Interacts with: EEF1G (IP) [PMID 15383276, 16713569]; MCC (Y2H) [PMID 17145710]; TIMP1 (IP) [PMID 16169070]; PAFAH1B3 (IP) [PMID 16169070]; HTT (IP) [PMID 15383276, 16713569]; CSTF2 (IP) [PMID 16169070, 16713569]; SERPINB9 (IP) [PMID 16169070]